Copb2 (MGI:MGI:1354962)
Organism: Mus musculus
Type: Gene Ontology causal activity model

Other statements:
- Copb2 (located in Golgi apparatus) [direct assay: PMID 8947846]
- Copb2 (part of COPI vesicle coat) [sequence orthology: GO_REF:0000008]